UDP-N-acetyl-D-mannosaminuronic acid transferase (Probable UDP-N-acetyl-D-mannosaminuronic acid transferase, wecG, UniProt P27836)

Organism: Escherichia coli K-12
EC: 2.4.1.180

Function
Involved in transferase activity, transferring hexosyl groups. Catalyzes the synthesis of Und-PP-GlcNAc-ManNAcA (Lipid II), the second lipid-linked intermediate involved in ECA synthesis.

Reactions catalysed
N-acetyl-α-D-glucosaminyl-diphospho-ditrans,octacis-undecaprenol + UDP-ManNAcA => Uridine 5'-diphosphate + Hydrogen Ion + Undecaprenyl N-acetyl-glucosaminyl-N-acetyl-mannosaminuronate pyrophosphate
Undecaprenyl-N-acetyl-α-D-glucosaminyl-pyrophosphate + UDP-ManNAcA => Uridine 5'-diphosphate + Undecaprenyl N-acetyl-glucosaminyl-N-acetyl-mannosaminuronate pyrophosphate + Hydrogen Ion